Organism: Homo sapiens
Source: PhosphoSitePlus regulatory sites

Modified sites with a known effect (6):
- S44 phosphorylation: ICTRSSSsPTGSDWF | process: cell cycle regulation; autophagy, induced; cell growth, induced | PMID 32516310
- S224 phosphorylation: DRPYPSSsPMHPCNY | process: cell cycle regulation; autophagy, induced; cell growth, induced | PMID 32516310
- T332 phosphorylation: QERLATCtPSDRTHC | process: cell cycle regulation; autophagy, induced; cell growth, induced | PMID 32516310
- T342 phosphorylation: DRTHCAAtPSSSEDT | process: cell cycle regulation; autophagy, induced; cell growth, induced | PMID 32516310
- S355 phosphorylation: DTETVSNsSEGRASP | function: intracellular localization | process: carcinogenesis, altered; autophagy, induced; autophagy, inhibited; signaling pathway regulation | PMID 21855797; 24590173; 27259258; 34586834
- S356 phosphorylation: TETVSNSsEGRASPH | process: carcinogenesis, inhibited; autophagy, induced; transcription, altered | PMID 34482636; 34604061; 35035775; 35182693

Protein: ATG13 (autophagy related 13)
Protein type: Autophagy; Vesicle
UniProt: O75143
